Pathway: putrescine degradation
Organism: Salmonella dublin (strain CT_02021853)

Class: Amine and polyamine degradation

Sub-pathway: 4-aminobutanal from putrescine (transaminase route)
Step 1 of 1: Putrescine aminotransferase, gene patA (SeD_A3575), UniProt B5FHV3, EC 2.6.1.82, 2.6.1.29
  an alkane-alpha,omega-diamine + 2-oxoglutarate => an omega-aminoaldehyde + L-glutamate [RHEA:18217]
  putrescine + 2-oxoglutarate => 1-pyrroline + L-glutamate + H2O [RHEA:12268]
  cadaverine + 2-oxoglutarate => 5-aminopentanal + L-glutamate [RHEA:61624]
  Cofactors: pyridoxal 5'-phosphate
  Function: Catalyzes the aminotransferase reaction from putrescine to 2-oxoglutarate, leading to glutamate and 4-aminobutanal, which spontaneously cyclizes to form 1-pyrroline. This is the first step in one of two pathways for putrescine degradation, where putrescine is converted into 4-aminobutanoate (gamma-aminobutyrate or GABA) via 4-aminobutanal. Also functions as a cadaverine transaminase in a a L-lysine degradation pathway to succinate that proceeds via cadaverine, glutarate and L-2-hydroxyglutarate.
  Evidence for the pathway: by sequence model
